Organisms with evidence: Hordeum vulgare
Source: MetaCyc

Steps:
1. 2'-deoxymugineate + 2-oxoglutarate + oxygen => H+ + mugineate + succinate + CO2 (EC 1.14.11.24)
   enzyme: mugineic acid synthase [Hordeum vulgare], encoded by Ids3 (Q40062)
2. mugineate + 2-oxoglutarate + oxygen => 3-epihydroxymugineate + succinate + CO2 (EC 1.14.11.25)
   enzyme: mugineic-acid 3-dioxygenase [Hordeum vulgare], encoded by ids-2 (Q40060)
   enzyme: mugineic acid,2-oxoglutarate:oxygen oxidoreductase (3-hydroxylating) [Hordeum vulgare], encoded by ids2 (Q40061)
3. 2'-deoxymugineate + 2-oxoglutarate + oxygen => 3-epihydroxy-2'-deoxymugineate + succinate + CO2 + H+ (EC 1.14.11.25)
   enzyme: 2'-deoxymugineic acid,2-oxoglutarate:oxygen oxidoreductase (3-hydroxylating) [Hordeum vulgare], encoded by ids2 (Q40061)

Genes (3): Ids3, ids-2, ids2

This is the pathway hydroxylated mugineic acid phytosiderophore biosynthesis

Identifier: PWY-5925
Synonyms: MA biosynthesis
Pathway class: Siderophore and Metallophore Biosynthesis
Linked pathways: 2'-deoxymugineate -> 2'-deoxymugineic acid phytosiderophore biosynthesis
Expected taxonomic range: Poales
Expected taxonomic range: Poales
